UNC93B1: innate immunity interactions
Curated in InnateDB. Organism: Homo sapiens.

Complex of 28 interactors (physical association). anti tag coimmunoprecipitation, epithelial cell, embryonic kidney cell line, PMID 21903422
Complex of 8 interactors (physical association). anti tag coimmunoprecipitation, epithelial cell, embryonic kidney cell line, PMID 21903422
TLR3 interacts with UNC93B1 (physical association). anti tag coimmunoprecipitation, epithelial cell, embryonic kidney cell line, PMID 22164301
TLR8 interacts with UNC93B1 (physical association). anti tag coimmunoprecipitation, epithelial cell, embryonic kidney cell line, PMID 22164301